Relations of Homo sapiens MTCL2 in Comparative Toxicogenomics Database, through Pathway Commons
This database curates links between chemicals and genes. Its gene-to-gene pairs are inferred by rule, often only because both genes are linked to the same chemical, so the cited papers may not show a direct effect.

MTCL2 has its state changed by AQP7 [PMID 11972053, 32406909]; AQP9 [PMID 11972053, 19341753, 32406909]; AS3MT [PMID 28537708, 32406909]; CTSL [PMID 23968587, 32406909]; GSTO1 [PMID 16930657, 32406909]; OGA; PNP [PMID 12928150, 19248796, 32406909]; SLCO1B1 [PMID 16479312, 32406909].
MTCL2 is affected by 17beta-estradiol [PMID 19484750, 31614463, 32622090]; 2-palmitoylglycerol [PMID 37199045]; Arsenic [PMID 25304211]; FR900359 [PMID 37730182]; N(alpha)-methyl-L-tryptophan [PMID 31054353]; Vitamin E [PMID 19244175]; aflatoxin B1 [PMID 27153756, 30157460]; arsenite(3-) [PMID 32406909]; benzo[a]pyrene [PMID 27901495, 30157460]; benzo[a]pyrene diol epoxide I [PMID 19150397, 20382639]; caffeine [PMID 35688186]; cisplatin [PMID 27392435]; crotonaldehyde [PMID 20471460]; dicrotophos [PMID 28302478]; doxorubicin [PMID 29803840]; enzyme inhibitor [PMID 23301498]; ethanol [PMID 28986285, 30319688]; paracetamol [PMID 22230336]; sodium arsenite [PMID 34032870]; sunitinib [PMID 31533062]; thimerosal [PMID 27188386]; valproic acid [PMID 28001369, 29154799].
MTCL2 is in a complex with G3BP1.